SHFL (chromosome 19 open reading frame 66)
Signalling relations curated in SPIKE. Organism: Homo sapiens.

- Upstream: MYC inhibits (-) SHFL by transcription regulation. MYC putative target genes [Zeller 2006, PMID 17093053]